Isopentenyl diphosphate biosynthesis via DXP pathway in Gillisella ampelina (strain ATCC BAA-846 / DSM 112012 / S4) (Agrobacterium vitis)

Class: Isoprenoid biosynthesis

Sub-pathway: isopentenyl diphosphate from 1-deoxy-D-xylulose 5-phosphate
Step 1 of 6: 1-deoxy-D-xylulose 5-phosphate reductoisomerase, gene dxr (Avi_4083), UniProt B9JTP4, EC 1.1.1.267
  1-deoxy-D-xylulose 5-phosphate + NADPH + H(+) => 2-C-methyl-D-erythritol 4-phosphate + NADP(+) [RHEA:13717]
  Cofactors: Mg(2+), Mn(2+)
  Function: Catalyzes the NADPH-dependent rearrangement and reduction of 1-deoxy-D-xylulose-5-phosphate (DXP) to 2-C-methyl-D-erythritol 4-phosphate (MEP).
  Evidence for the pathway: by sequence model
Step 2 of 6: Bifunctional enzyme IspD/IspF, gene ispDF (Avi_2131), UniProt B9JW91, EC 2.7.7.60, 4.6.1.12
  2-C-methyl-D-erythritol 4-phosphate + CTP + H(+) = 4-CDP-2-C-methyl-D-erythritol + diphosphate [RHEA:13429]
  4-CDP-2-C-methyl-D-erythritol 2-phosphate = 2-C-methyl-D-erythritol 2,4-cyclic diphosphate + CMP [RHEA:23864]
  Cofactors: a divalent metal cation
  Function: Bifunctional enzyme that catalyzes the formation of 4-diphosphocytidyl-2-C-methyl-D-erythritol from CTP and 2-C-methyl-D-erythritol 4-phosphate (MEP) (IspD), and catalyzes the conversion of 4-diphosphocytidyl-2-C-methyl-D-erythritol 2-phosphate (CDP-ME2P) to 2-C-methyl-D-erythritol 2,4-cyclodiphosphate (ME-CPP) with a corresponding release of cytidine 5-monophosphate (CMP) (IspF).
  Evidence for the pathway: by sequence model
Step 4 of 6: Bifunctional enzyme IspD/IspF, gene ispDF (Avi_2131), UniProt B9JW91, EC 2.7.7.60, 4.6.1.12
  2-C-methyl-D-erythritol 4-phosphate + CTP + H(+) = 4-CDP-2-C-methyl-D-erythritol + diphosphate [RHEA:13429]
  4-CDP-2-C-methyl-D-erythritol 2-phosphate = 2-C-methyl-D-erythritol 2,4-cyclic diphosphate + CMP [RHEA:23864]
  Cofactors: a divalent metal cation
  Function: Bifunctional enzyme that catalyzes the formation of 4-diphosphocytidyl-2-C-methyl-D-erythritol from CTP and 2-C-methyl-D-erythritol 4-phosphate (MEP) (IspD), and catalyzes the conversion of 4-diphosphocytidyl-2-C-methyl-D-erythritol 2-phosphate (CDP-ME2P) to 2-C-methyl-D-erythritol 2,4-cyclodiphosphate (ME-CPP) with a corresponding release of cytidine 5-monophosphate (CMP) (IspF).
  Evidence for the pathway: by sequence model
Step 5 of 6: 4-hydroxy-3-methylbut-2-en-1-yl diphosphate synthase (flavodoxin), gene ispG (Avi_4332), UniProt B9JV07, EC 1.17.7.3
  (2E)-4-hydroxy-3-methylbut-2-enyl diphosphate + oxidized [flavodoxin] + H2O + 2 H(+) = 2-C-methyl-D-erythritol 2,4-cyclic diphosphate + reduced [flavodoxin] [RHEA:43604]
  Cofactors: [4Fe-4S] cluster
  Function: Converts 2C-methyl-D-erythritol 2,4-cyclodiphosphate (ME-2,4cPP) into 1-hydroxy-2-methyl-2-(E)-butenyl 4-diphosphate.
  Evidence for the pathway: by sequence model
